The PTS Fructose-Mannitol (Fru) Family (TC 4.A.2)
=================================================

Transporter Classification Database family. Class 4: Group Translocators; subclass 4.A: Phosphotransfer-driven Group Translocators. Superfamily: PTS-GFL Superfamily. 28 transport systems.

4.A.2.1.1  Fructose porter (FruAB) (fructose-1-P forming)
  Example: Fructose IIB'BC-IIAMH complex of E. coli [Bacteria]
  Substrates: fructose
  Proteins: fruA (P20966) - PTS system fructose-specific EIIB'BC component - Escherichia coli (strain K12); fruB (P69811) - Multiphosphoryl transfer protein - Escherichia coli (strain K12) - Cytoplasm
  PMIDs: 8013873, 9097040, 9278503, 16738553, 1981619, 3076173, 15919996
  Pfam: PF00381, PF00359, PF02378, PF02302

4.A.2.1.2  Mannitol porter (MtlA) (mannitol-1-P forming), the mannitol IICBA complex. The enzyme-transporter has been alterred genetically, sequenced, purified, reconstituted and characterized (Jacobson et al. 1983, Leonard and Saier 1983, Lee and Saier 1983, Manayan et al. 1988). Intramolecular phosphoryl transfer between the A and B domains of IIMtl is rate-limited by chemistry and not by the rate of formation or dissociation of a stereospecific complex in which the active sites are optimally apposed (Suh et al. 2007). Substrates, in addition to D-mannitol, include D-glucitol (D-sorbitol), D-2-amino-2-deoxymannitol, D-2-deoxymannitol and D-arabitol (D-arabinitol) (Jacobson et al. 1983).
  Example: Mannitol IICBA complex of E. coli [Bacteria]
  Substrates: D-mannitol
  Protein: mtlA (P00550) - PTS system mannitol-specific EIICBA component - Escherichia coli (strain K12) - 10 TMS - Cell inner membrane / Multi-pass membrane protein
  Structures: 1A3A, 1J6T, 1VKR, 1VRV, 2FEW
  PMIDs: 6309813, 8041620, 9278503, 16738553, 3135464, 3142516, 1946374, 15919996, 9551558
  Pfam: PF00359, PF02378, PF02302

4.A.2.1.3  The 2-O-α-mannosyl D-glycerate porter (2-O-α-mannosyl D-glycerate-6-P forming), MngA (HrsA) (Sampaio et al., 2004). The phosphorylated product is hydrolyzed to manose-6-P and glycerate by MngB, an α-mannosidase.
  Example: 2-O-α-mannosyl D-glycerate IIABC complex of E. coli [Bacteria]
  Substrates: 2-(alpha-D-mannosyl)-D-glyceric acid
  Protein: mngA (P54745) - PTS system 2-O-alpha-mannosyl-D-glycerate-specific EIIABC component - Escherichia coli (strain K12) - 9 TMS - Cell inner membrane / Multi-pass membrane protein
  PMIDs: 9063979, 9278503, 16738553, 8905232, 15919996
  Pfam: PF00359, PF02378, PF02302

4.A.2.1.4  The fructose porter, FruA (fructose-1-P forming IIABC) (Delobbe et al. 1975) FruA is 39% identical to 4.A.2.1.1). fructose can be metabolized to Fru-1-P via this system as well as Fru-6-P by another PTS system (Gay and Delobbe 1977).
  Example: Fructose IIABC of Bacillus subtilis (gi2633811) [Bacteria]
  Substrates: fructose
  Protein: fruA (P71012) - PTS system fructose-specific EIIABC component - Bacillus subtilis (strain 168) - 8 TMS - Cell membrane / Multi-pass membrane protein
  Structures: 2R4Q
  PMIDs: 9384377
  Pfam: PF00359, PF02378, PF02302

4.A.2.1.5  The mannitol porter (MtlA) (mannitol-1-P forming), MtlAF. The system is encoded by the mannitol catabolic operon, mtlAFD, and is regulated by the transcription factor, MtlR (Joyet et al. 2015). MtlR contains an N-terminal helix-turn-helix motif followed by an Mga-like domain, two PTS regulatory domains (PRDs), an Enzyme IIBGat-like domain and an Enzyme IIAMtl-like domain, the last four of which can be phosphorylated by the PTS. MtlR proteins are also found in Geobacillus stearothermophilus and Lactobacillus casei, but the mechanisms of their action are different (Joyet et al. 2015). The dephosphorlyated form of the protein activates transcription (Heravi and Altenbuchner 2014).
  Example: Mannitol IICB/A (MtlA/F) of Bacillus subtilis (P42956) [Bacteria; firmicute]
  Substrates: D-mannitol
  Proteins: mtlA (P42956) - PTS system mannitol-specific EIICB component - Bacillus subtilis (strain 168) - 9 TMS - Cell membrane / Multi-pass membrane protein; mtlF (C0H3V2) - Mannitol-specific phosphotransferase enzyme IIA component - Bacillus subtilis (strain 168)
  PMIDs: 8574415, 8969502, 9384377, 19383706
  Pfam: PF02378, PF02302

4.A.2.1.6  The mannose porter (ManP) (37% identical to 4.A.2.1.1). It is encoded in an operon with 3 genes: manP-manA-yjdD, where manP codes for the IIBCA mannose transporter, manA codes for a mannose-6-P isomerase and YjdD codes for a 5-formyltetrahydrofolate cyclo-ligase, characterized in B. anthrasis. Expression of the operon is regulated by ManP and ManR, an activator, in response to external mannose (Sun and Altenbuchner 2010).
  Example: Mannose IIBCA of Bacillus subtilis (gi2633555) [Bacteria]
  Substrates: mannose
  Protein: manP (O31645) - PTS system mannose-specific EIIBCA component - Bacillus subtilis (strain 168) - 10 TMS - Cell membrane / Multi-pass membrane protein
  Structures: 2R48
  PMIDs: 9384377, 19383706, 10627040, 10960106, 17218307
  Pfam: PF00359, PF02378, PF02302

4.A.2.1.7  The fructose inducible fructose/xylitol porter, FruI (Benchabane et al., 2002; Tanzer et al., 2006; Wen et al., 2001)
  Example: FruI (IIABC) of Streptococcus mutans (DAA01814) [Bacteria]
  Substrates: xylitol, fructose
  Protein: Q1LZ59 - FruI - Streptococcus mutans UA159 - 10 TMS - Secreted
  PMIDs: 11750824
  Pfam: PF00359, PF02378, PF02302

4.A.2.1.8  The constitutive fructose porter FruC/FruD (Benchabane et al., 2002; Tanzer et al., 2006; Wen et al., 2001)
  Example: FruC/D (IIBC/IIA) of Streptococcus mutans FruC (IIBC) (AAN57895) FruD (IIA) (DAA01808) [Bacteria]
  Substrates: fructose
  Proteins: Q1LZ68 - Constitutive fructose permease aka FruD - Streptococcus mutans; Q8DWE7 - Putative PTS system, fructose-specific IIBC component aka FruC - Streptococcus mutans - 8 TMS - Secreted
  PMIDs: 12397186, 11750824
  Pfam: PF02378, PF02302, PF00359

4.A.2.1.9  The FrzABC PTS putative transporter (promotes bacterial fitness under stress conditions and promotes fimbrial (fim) gene expression indirectly (Rouquet et al., 2009). Might transport D-tagatose, D-psicose and/or D-sorbose, or a disaccharide of these (Rouquet et al. 2009); involved in environmental sensing, host adaptation and virulence (Patron et al. 2015).
  Example: FrzABC of E. coli FrzA (IIA) (Q1R4S9) FrzB (IIB) (Q8FC73) FrzC (IIC) (Q1R4T1) [Bacteria]
  Substrates: psicose derivative, sorbose, D-tagatose
  Proteins: Q1R4S9 - Putative phosphotransferase system (PTS), fructose-specific - Escherichia coli (strain UTI89 / UPEC) - Cell inner membrane / Multi-pass membrane protein; Q1R4T1 - Putative PTS enzyme-II fructose - Escherichia coli (strain UTI89 / UPEC) - 8 TMS - Cell inner membrane / Multi-pass membrane protein; Q8FC73 - PTS system, fructose-like-2 IIB component 1 - Escherichia coli O6 - Cell inner membrane / Multi-pass membrane protein
  PMIDs: 16585510, 12471157
  Pfam: PF00359, PF02302, PF02378

4.A.2.1.10  The FrwABCD putative transporter of unknown function. FruA is a 3-domain multiphosphoryl transfer protein: EIAni-HPr-IIAFru (Reizer et al., 1995).
  Example: FrwABCD of E. coli FrwA (IIA) (P32670) FrwB (IIB) (P69816) FrwC (IIC) (P32672) FrwD (IIB) (P32676) [Bacteria]
  Proteins: ptsA (P32670) - Multiphosphoryl transfer protein 2 - Escherichia coli (strain K12) - Cytoplasm; frwC (P32672) - Fructose-like permease IIC component 2 - Escherichia coli (strain K12) - 9 TMS - Cell inner membrane / Multi-pass membrane protein; frwD (P32676) - PTS system fructose-like EIIB component 3 - Escherichia coli (strain K12) - Cytoplasm; frwB (P69816) - PTS system fructose-like EIIB component 2 - Escherichia coli (strain K12) - Cytoplasm
  Structures: 4TN5
  PMIDs: 8265357, 9278503, 16397293, 16738553, 7773398, 15919996
  Pfam: PF05524, PF00391, PF02896, PF00381, PF00359, PF02302

4.A.2.1.11  The FryABC putative transporter of unknown function. FryA is a 3-domain multiphosphoryl transfer protein: EI-HPr-IIAFru (Reizer et al., 1995).
  Example: FryABC of E. coli FryA (IIA) (P77439) FryB (IIB) (P69808) FryC (IIC) (P77579) [Bacteria]
  Proteins: fryB (P69808) - PTS system fructose-like EIIB component 1 - Escherichia coli (strain K12) - Cytoplasm; fryA (P77439) - Multiphosphoryl transfer protein 1 - Escherichia coli (strain K12) - Cytoplasm; fryC (P77579) - Fructose-like permease IIC component 1 - Escherichia coli (strain K12) - 10 TMS - Cell inner membrane / Multi-pass membrane protein
  Structures: 2KYR
  PMIDs: 9205837, 9278503, 16738553, 15919996
  Pfam: PF05524, PF00391, PF02896, PF00381, PF00359, PF02302, PF02378

4.A.2.1.12  The mannitol/glucitol transporter, MtlA (IICBAMtl) (Kumar et al., 2011)
  Example: MtlA (IICBA) of Vibrio cholerae (Q9KKQ7) [Bacteria]
  Substrates: D-mannitol, D-glucitol
  Protein: mtlA (Q9KKQ7) - PTS system mannitol-specific EIICBA component - Vibrio cholerae serotype O1 (strain ATCC 39315 / El Tor Inaba N16961) - 9 TMS - Cell membrane / Multi-pass membrane protein
  PMIDs: 10952301
  Pfam: PF00359, PF02378, PF02302

4.A.2.1.13  The fructose-specific PTS Enzyme IIABC FruA (Araki et al., 2011).
  Example: FruA of Rhodococcus jostii (Q0S1N2) [Bacteria]
  Substrates: fructose
  Protein: Q0S1N2 - Phosphotransferase system, fructose-specific - Rhodococcus sp. (strain RHA1) - 8 TMS
  PMIDs: 17030794
  Pfam: PF00359, PF02378, PF02302

4.A.2.1.14  Fructose Enzyme II complex (IIAFru - IIBFru - IICFru) (based on homology)
  Example: IIABCFru of Haloterrigena turkmenica IIA (D2RXA7) IIB (D2RXA4) IIC (D2RXA8) [Archaea]
  Substrates: fructose
  Proteins: D2RXA7 - Putative PTS IIA-like nitrogen-regulatory protein PtsN - Haloterrigena turkmenica; D2RXA4 - PTS system, fructose-specific, IIB subunnit - Haloterrigena turkmenica (strain ATCC 51198 / DSM 5511 / NCIMB 13204 / VKM B-1734); D2RXA8 - PTS system, fructose subfamily, IIC subunit - Haloterrigena turkmenica
  PMIDs: 21304683
  Pfam: PF00359, PF02302, PF02378

4.A.2.1.15  Fructose-specific PTS, PtfABC (functions with 8.A.7.1.4 and 8.A.8.1.4; Pickl et al., 2012). The transcriptional regulation of the fructose PTS in the very similar organism, Haloferax mediterranei, has shown that GlpR is a transcriptional activator (Cai et al. 2014).
  Example: Fructose Enzyme II, PtfABC (IIABC) complex of Haloferax volcanii PtfA (IIA) (D4GYE1) PtfB (IIB) (D4GYE4) PtfC (IIC) (D4GYE5) [Archaea]
  Substrates: fructose
  Proteins: ptfB (D4GYE1) - PTS system fructose-specific EIIB component - Haloferax volcanii (strain ATCC 29605 / DSM 3757 / JCM 8879 / NBRC 14742 / NCIMB 2012 / VKM B-1768 / DS2) (Halobacterium volcanii); ptfA (D4GYE4) - PTS system fructose-specific EIIA component - Haloferax volcanii (strain ATCC 29605 / DSM 3757 / JCM 8879 / NBRC 14742 / NCIMB 2012 / VKM B-1768 / DS2) (Halobacterium volcanii); ptfC (D4GYE5) - PTS system fructose-specific EIIC component - Haloferax volcanii (strain ATCC 29605 / DSM 3757 / JCM 8879 / NBRC 14742 / NCIMB 2012 / VKM B-1768 / DS2) (Halobacterium volcanii)
  PMIDs: 20333302
  Pfam: PF02302, PF00359, PF02378

4.A.2.1.16  Fructose-specific Enzyme IIABC (Gaurivaud et al. 2000).
  Example: Fructose IIABC of Spiroplasma citri [Bacteria]
  Substrates: fructose
  Protein: Q9RMF5 - Fructose-specific IIABC component - Spiroplasma citri - 9 TMS

4.A.2.1.17  Fructose-specific PTS permease, FruIIBC/FruI-HPr-IIA (Johnson et al. 2008).
  Example: FruIIBC/FruI-HPr-IIA of Pseudomonas aeruginosa FruIIBC (Q9HY57) FruI-HPr-IIA (Q9HY55) [Proteobacteria]
  Substrates: fructose
  Proteins: fruA (Q9HY57) - Phosphotransferase system transporter fructose-specific IIBC component, FruA - Pseudomonas aeruginosa (strain ATCC 15692 / PAO1 / 1C / PRS 101 / LMG 12228) - 8 TMS; fruI (Q9HY55) - Phosphotransferase system transporter enzyme I, FruI - Pseudomonas aeruginosa

4.A.2.1.18  Fructose PTS Enzyme IIBC, FruA. The gene encoding the IIA protein is an inactive pseudogene, and fructose appears to be phosphorylated by an ATP-dependent mechanism (Lee et al. 2012).
  Example: FruA of Deinococcus radiodurans [Deinococcus/Thermus]
  Substrates: fructose
  Protein: E5E91_RS15480 (Q9RZP7) - PTS system, fructose-specific IIBC component - Deinococcus radiodurans (strain ATCC 13939 / DSM 20539 / JCM 16871 / LMG 4051 / NBRC 15346 / NCIMB 9279 / R1 / VKM B-1422) - 8 TMS

4.A.2.1.19  The tagatose-specific PTS transporter/kinase, TagIIA-TPr/TagIIB'BC (tagatose-1-P forming) (Shakeri-Garakani et al. 2004). TagIIA-TPr is a fusion of a IIA domain fused N-terminal to an HPr domain. TagIIB'BC has and inactive IIB' domain fused N-terminal to the active C-terminal IIBC domains. This arrangement resembles that for the E. coli fructose Enzyme II complex.
  Example: Tag PTS of Klebsiella pneumoniae [Proteobacteria]
  Substrates: D-tagatose
  Proteins: M7PF02 - PTS family enzyme IIB'BC, fructose-specific - Klebsiella pneumoniae ATCC BAA-2146 - 9 TMS; M7QAG8 - PTS system tagatose-specific IIA-TPr component - Klebsiella pneumoniae ATCC BAA-2146 - Cytoplasm

4.A.2.1.20  Chromosomal fructose Enzyme IIABC (Fru1) of 654 aas; in an operon with fructose-1-P kinase (Patron et al. 2015).
  Example: Fru1 of Streptococcus agalactiae [Firmictues]
  Substrates: fructose
  Protein: Q3K0G6 - PTS system, fructose-specific IIABC component - Streptococcus agalactiae serotype Ia (strain ATCC 27591 / A909 / CDC SS700) - 11 TMS

4.A.2.1.21  Putative fructose Enzyme II complex, Fru3; IIA (148 aas)/IIBC (464 aas) (Richards et al. 2011).
  Example: IIA/IIBC of Streptococcus agalactiae [Firmicutes]
  Substrates: fructose
  Proteins: F8Y3B4 - Putative PTS system, fructose-specific IIA component - Streptococcus agalactiae FSL S3-026; F8Y3B5 - Putative PTS system fructose-specific IIBC component - Streptococcus agalactiae FSL S3-026 - 9 TMS

4.A.2.1.22  D-allose/D-ribose transporting Enzyme II complex (Fru2; IIA/IIB/IIC) (Patron et al. 2017). This system is similar to Frz of E. coli (TC#4.A.2.1.9) which is involved in environmental sensing, host adaptation and virulence (Patron et al. 2015). The regulatory mechanism has been studied (Patron et al. 2017).
  Example: D-Ribose and D-allose transporting Enzyme II complex of Streptococcus agalactiae IIA, 149 aas IIB, 103 aas IIC, 367 aas [Firmicutes]
  Substrates: D-ribofuranose, D-allopyranose
  Proteins: Q3JZE3 - PTS system, fructose-specific, IIA component - Streptococcus agalactiae; Q3JZE2 - PTS system, fructose-specific, IIB component - Streptococcus agalactiae serotype Ia (strain ATCC 27591 / A909 / CDC SS700); Q3JZE4 - PTS system, fructose-specific, IIC component - Streptococcus agalactiae serotype Ia (strain ATCC 27591 / A909 / CDC SS700) - 8 TMS

4.A.2.1.23  The tagatose-1-P-forming tagatose phosphorylating Enzyme IIA/IIBC, TagM/L (Van der Heiden et al. 2015). The product is phosphorylated by tagatose-1-P kinase (TagK), and then cleaved by tagatose-1,6-bisphosphate aldolase (GatY).
  Example: TagLK of Bacillus licheniformis TagL (IIBCTag), 466 aas TagM (IIATag), 152 aas [Firmicutes]
  Substrates: D-tagatose
  Proteins: T5HNP5 - PTS fructose transporter subunit IIA - Bacillus licheniformis; T5HN74 - PTS fructose transporter subunit IIC - Bacillus licheniformis CG-B52 - 8 TMS

4.A.2.1.24  Cryptic mannitol permease, CmtA (IICB; 462 aas; 9 - 10 TMSs) - CmtB (IIA; 147 aas.)
  Example: CmtA-CmtB of E. coli
  Substrates: D-mannitol
  Proteins: cmtA (P69826) - PTS system mannitol-specific cryptic EIICB component - Escherichia coli (strain K12); cmtB (P69824) - Mannitol-specific cryptic phosphotransferase enzyme IIA component - Escherichia coli (strain K12)
  Structures: 2OQ3

4.A.2.1.25  Fructose-like PTS Enzyme II complex, FrvA (IIA of 148 aas) - FrvB (IIBC of 483 aas and 9 predicted TMSs) (Reizer et al. 1994).
  Example: FrvIIa/IIBC of E. coli
  Substrates: fructose
  Proteins: frvB (P32154) - Fructose-like PTS system EIIBC component - Escherichia coli (strain K12) - 8 TMS; frvA (P32155) - PTS system fructose-like EIIA component - Escherichia coli (strain K12)

4.A.2.1.26  Fructose-specific Enzyme I-HPr-Enzyme IIABC complex, all encoded within a single operon with genes in the order: ptsC (IIC), ptsA (IIA), ptsH (HPr), ptsI (Enzyme I) and ptsB (IIB) (Comas et al. 2008).
  Example: Fructose Enzyme II complex including EI and HPr of Haloarcula marismortui
  Substrates: fructose
  Proteins: q5v5x5 - Sugar phosphotransferase system IIC component - Haloarcula marismortui; Q5V5X4 - Sugar hosphotransferase system IIA component - Haloarcula marismortui; E6P14_RS03950 (Q5V5X3) - Phosphocarrier protein Hpr - Haloarcula marismortui (strain ATCC 43049 / DSM 3752 / JCM 8966 / VKM B-1809); Q5V5X2 - Phosphoenolpyruvate-protein phosphotransferase - Haloarcula marismortui; E6P14_RS03960 (Q5V5X1) - Phosphotransferase system IIB component - Haloarcula marismortui (strain ATCC 43049 / DSM 3752 / JCM 8966 / VKM B-1809)

4.A.2.1.27  Multicomponent PTS system including all of the proteins required for mannitol (or fructose) transport and phosophorylation, MtpMtl, with the domain order of MtlCBA-PtsHI. Specificity towards mannitol was inferred from the closest homology hits in TCDB.
  Example: MtpMtl of Desulfobacterium autotrophicum HRM2
  Substrates: D-mannitol
  Protein: ACN13980.1 - Mtp - Desulfobacterium autotrophicum HRM2 - 9 TMS

4.A.2.1.28  Nitrogen regulatory phosphoryl transfer chain, E1Ntr - NPr - IIANtr consisting of three cytolasmic phosphoryl transfer proteins as indicated: E1Ntr, PtsP, Enzyme 1-like protein of 759 aas; - NPN in Pseudomonas aeruginosa is phosphorylated by redundant upstream proteins and impacts virulence-related genes (Underhill et al. 2023). The bacterial nitrogen-related phosphotransfer (PTSNtr) system bears homology to PTS systems that facilitate saccharide import and phosphorylation. It influences expression of genes involved in type III secretion, potassium transport, and pyoverdine biosynthesis as well as biofilm formation and virulence (Underhill et al. 2023). It also regulates the LasI-LasR quorum sensing system (Banerjee et al. 2025).
  Example: Nitrogen regulatory chain, EINtr, NPr, and IIANtr, all of Pseudomonas aeruginiosa
  Substrates: protein
  Proteins: ARU36700.1 - phosphoenolpyruvate-protein phosphotransferase PtsP - Pseudomonas aeruginosa; VZT40043.1 - Phosphocarrier protein NPr - Pseudomonas aeruginosa; MFA7902620.1 - PTS IIA-like nitrogen regulatory protein PtsN - Pseudomonas aeruginosa